XMP biosynthesis via salvage pathway in Streptococcus pyogenes serotype M18 (strain MGAS8232)

Class: Purine metabolism

Sub-pathway: XMP from xanthine
Step 1 of 1: Xanthine phosphoribosyltransferase, gene xpt (spyM18_1096), UniProt Q7CN84, EC 2.4.2.22
  XMP + diphosphate = xanthine + 5-phospho-alpha-D-ribose 1-diphosphate [RHEA:10800]
  Location: Cytoplasm
  Function: Converts the preformed base xanthine, a product of nucleic acid breakdown, to xanthosine 5'-monophosphate (XMP), so it can be reused for RNA or DNA synthesis.
  Evidence for the pathway: by sequence model
